MNXR113905: alpha-linolenate:oxygen (10S)-oxidoreductase

Reaction: (9Z,12Z,15Z)-octadecatrienoate (MNXM1108303) + O2 (MNXM735438) = (8E,10S,12Z,15Z)-10-hydroperoxyoctadeca-8,12,15-trienoate (MNXM146329)
Mass and charge balanced.
Compounds:
- (9Z,12Z,15Z)-octadecatrienoate (MNXM1108303; chebi:32387), C18H29O2, charge -1, SMILES CC/C=C\C/C=C\C/C=C\CCCCCCCC(=O)[O-]
- O2 (MNXM735438; chebi:15379), O2, charge 0, SMILES O=O
- (8E,10S,12Z,15Z)-10-hydroperoxyoctadeca-8,12,15-trienoate (MNXM146329; chebi:75348), C18H29O4, charge -1, SMILES CC/C=C\C/C=C\C[C@@H](/C=C/CCCCCCC(=O)[O-])OO
EC numbers: 1.13.11.77 (oleate 10S-lipoxygenase)

The same reaction in each source database:
- KEGG R10578 (alpha-linolenate:oxygen (10S)-oxidoreductase): (9Z,12Z,15Z)-Octadecatrienoic acid + Oxygen <=> (8E,10S,12Z,15Z)-10-Hydroperoxyoctadeca-8,12,15-trienoate
- MetaCyc RXN-14926: alpha-linolenate + dioxygen => 10(S)-HpOTre
- Rhea 37923: (9Z,12Z,15Z)-octadecatrienoate + O2 = (8E,10S,12Z,15Z)-10-hydroperoxyoctadeca-8,12,15-trienoate
- ModelSEED rxn40336 (alpha-linolenate:oxygen (10S)-oxidoreductase): O2 + Linolenate = (8E,10S,12Z,15Z)-10-Hydroperoxyoctadeca-8,12,15-trienoate
